MNXR110529: reaction in the MetaNetX namespace

Reaction: 5-[[(4,7-Dihydroxy-2-oxo-2H-1-benzopyran-3-yl)amino]carbonyl]-4-methyl-1H-pyrrole-3-carboxylate (MNXM1100359) + 2 S-adenosyl-L-methionine (MNXM1363767) + ATP (MNXM3) + 3-amino-4,7-dihydroxycoumarin (MNXM6084) = 2 S-adenosyl-L-homocysteine (MNXM1102167) + diphosphate (MNXM11) + 2 H(+) (MNXM1) + Coumermic acid (MNXM7201) + AMP (MNXM728294)
Mass and charge balanced.
Compounds:
- 5-[[(4,7-Dihydroxy-2-oxo-2H-1-benzopyran-3-yl)amino]carbonyl]-4-methyl-1H-pyrrole-3-carboxylate (MNXM1100359; chebi:176937), C16H12N2O7, charge 0, SMILES CC1=C(C(=O)NC2=C(O)C3=C(C=C(O)C=C3)OC2=O)NC=C1C(=O)O
- S-adenosyl-L-methionine (MNXM1363767; chebi:59789), C15H23N6O5S, charge 1, SMILES C[S+](CC[C@H]([NH3+])C(=O)[O-])C[C@H]1O[C@@H](N2C=NC3=C2N=CN=C3N)[C@H](O)[C@@H]1O
- ATP (MNXM3; chebi:30616), C10H12N5O13P3, charge -4, SMILES NC1=NC=NC2=C1N=CN2[C@@H]1O[C@H](COP(=O)([O-])OP(=O)([O-])OP(=O)([O-])[O-])[C@@H](O)[C@H]1O
- 3-amino-4,7-dihydroxycoumarin (MNXM6084; chebi:74156), C9H6NO4, charge -1, SMILES NC1=C(O)C2=CC=C([O-])C=C2OC1=O
- S-adenosyl-L-homocysteine (MNXM1102167; chebi:57856), C14H20N6O5S, charge 0, SMILES NC1=NC=NC2=C1N=CN2[C@@H]1O[C@H](CSCC[C@H]([NH3+])C(=O)[O-])[C@@H](O)[C@H]1O
- diphosphate (MNXM11; chebi:33019), HO7P2, charge -3, SMILES [H]OP(=O)([O-])OP(=O)([O-])[O-]
- H(+) (MNXM1; mnx:PROTON), H, charge 1, SMILES [H+]
- Coumermic acid (MNXM7201; chebi:31433), C27H21N3O10, charge 0, SMILES CC1=C(C(=O)NC2=C(O)C3=CC=C(O)C(C)=C3OC2=O)NC=C1C(=O)NC1=C(O)C2=CC=C(O)C(C)=C2OC1=O
- AMP (MNXM728294; chebi:456215), C10H12N5O7P, charge -2, SMILES NC1=NC=NC2=C1N=CN2[C@@H]1O[C@H](COP(=O)([O-])[O-])[C@@H](O)[C@H]1O

The same reaction in each source database:
- KEGG R06778: 5-[[(4,7-Dihydroxy-2-oxo-2H-1-benzopyran-3-yl)amino]carbonyl]-4-methyl-1H-pyrrole-3-carboxylate + 3-Amino-4,7-dihydroxycoumarin + ATP + 2 S-Adenosyl-L-methionine <=> Coumermic acid + AMP + Diphosphate + 2 S-Adenosyl-L-homocysteine
- ModelSEED rxn39771: ATP + 2 S-Adenosyl-L-methionine + 3-Amino-4,7-dihydroxycoumarin + 5-[[(4,7-Dihydroxy-2-oxo-2H-1-benzopyran-3-yl)amino]carbonyl]-4-methyl-1H-pyrrole-3-carboxylate = PPi + AMP + 2 S-Adenosyl-homocysteine + 3 H+ + Coumermic acid
